N(alpha)-gamma-L-Glutamylhistamine (cpd02554) in ModelSEED biochemistry

formula C10H16N4O3, charge 0, mass 240.0; SMILES [NH3+][C@@H](CCC(=O)NCCc1c[nH]cn1)C(=O)[O-]; InChIKey BGNAGOFSEBNIJN-QMMMGPOBSA-N

Synonyms: (2S)-2-azaniumyl-5-{[2-(1H-imidazol-4-yl)ethyl]amino}-5-oxopentanoate; N-alpha-gamma-L-glutamylhistamine; Nalpha-gamma-L-glutamylhistamine

KEGG C04138; MetaCyc NALPHA-GAMMA-L-GLUTAMYLHISTAMINE; ChEBI 58631

Formed in:
- ATP + L-Glutamate + Histamine <=> ADP + Phosphate + 2 H+ + N(alpha)-gamma-L-Glutamylhistamine (rxn01552, EC 6.3.2.18)
- ATP + L-Glutamate + Histamine <=> PPi + AMP + 2 H+ + N(alpha)-gamma-L-Glutamylhistamine (rxn01553, EC 6.3.2.18)
- ATP + L-Glutamate + Histamine <=> N(alpha)-gamma-L-Glutamylhistamine + Products of ATP breakdown (rxn07458, EC 6.3.2.18)